RHEA:58252: N(4)-(ADP-D-ribosyl)-L-asparaginyl-[protein] + H2O = L-asparaginyl-[protein] + ADP-D-ribose

Left side:
- N(4)-(ADP-D-ribosyl)-L-asparaginyl-[protein]: GENERIC:15090; reactive part N(4)-(ADP-D-ribosyl)-L-asparagine residue (CHEBI:142555)
- H2O [water]: CHEBI:15377; formula H2O, charge 0; SMILES O
Right side:
- L-asparaginyl-[protein]: GENERIC:12804; reactive part L-asparagine residue (CHEBI:50347)
- ADP-D-ribose [ADP-D-ribose(2−)]: CHEBI:57967; formula C15H21N5O14P2, charge -2; SMILES Nc1ncnc2c1ncn2[C@@H]1O[C@H](COP(=O)([O-])OP(=O)([O-])OC[C@H]2OC(O)[C@H](O)[C@@H]2O)[C@@H](O)[C@H]1O
Reaction SMILES (left to right): *N[C@@H](CC(=O)NC1O[C@H](COP(=O)([O-])OP(=O)([O-])OC[C@H]2O[C@@H](N3C=NC4=C3N=CN=C4N)[C@H](O)[C@@H]2O)[C@@H](O)[C@H]1O)C(*)=O.[H]O[H]>>*N[C@@H](CC(N)=O)C(*)=O.NC1=C2/N=C\N([C@@H]3O[C@H](COP(=O)([O-])OP(=O)([O-])OC[C@H]4OC(O)[C@H](O)[C@@H]4O)[C@@H](O)[C@H]3O)C2=NC=N1
Status: approved, chemically balanced.
